PltL-L-proline (cpd36887) in ModelSEED biochemistry

formula C19H34N4O9PR2S, charge 1; SMILES *[NH2+][C@@H](COP(=O)([O-])OCC(C)(C)[C@@H](O)C(=O)NCCC(=O)NCCSC(=O)[C@@H]1CCC[NH2+]1)C(*)=O

Synonyms: an L-prolyl-[PltL prolyl-carrier protein]

MetaCyc PltL-L-proline

Formed in:
- ACP + (L-prolyl)adenylate <=> AMP + H+ + PltL-L-proline (rxn41072)
- ATP + L-Proline + ACP <=> PPi + AMP + PltL-L-proline (rxn43689)
Consumed in:
- 2 ETF-Oxidized + PltL-L-proline <=> H+ + 2 ETF-Reduced + PltL-pyrrole-2-carboxylate (rxn47513)